capsule polysaccharide biosynthesis locus of Acinetobacter baumannii B8300 (PUL0649)

Experimentally studied polysaccharide utilization locus (dbCAN-PUL).
Substrate: capsule polysaccharide
Direction: biosynthesis
Organism: Acinetobacter baumannii B8300
Genome: MN958100.1, 1-25980
Loci: wzc-wzb-wza-gna-mIB-mID-mIA-mIC-gtr164-wzx-gtr165-wzy-orf-gtr166-itrA4-wzi-galU-ugd-gpi-gne1-pgt1-pgm
Evidence: Smith degradation, NMR
PMID: 33667610
CAZyme families: GT2|GT2
Paper: A novel ItrA4 d-galactosyl 1-phosphate transferase is predicted to initiate synthesis of an amino sugar-lacking K92 capsular polysaccharide of Acinetobacter baumannii B8300. 33667610, Res Microbiol. 2021 Apr-May;172(3):103815. doi: 10.1016/j.resmic.2021.103815. Epub 2021 Mar 3.

The K92 capsular polysaccharide (CPS) from Acinetobacter baumannii B8300 was studied by sugar analysis, Smith degradation, and one- and two-dimensional (1)H and (13)C NMR spectroscopy. The elucidated CPS includes a branched pentasaccharide repeat unit containing one d-Galp and four l-Rhap residues; an atypical composition given that all A. baumannii CPS structures determined to date contain at least one amino sugar. Accordingly, biosynthesis of A. baumannii CPS types are initiated by initiating transferases (Itrs) that transfer 1-phosphate of either a 2-acetamido-2-deoxy-d-hexose, a 2-acetamido-2,6-dideoxy-d-hexose or a 2-acetamido-4-acylamino-2,4,6-trideoxy-d-hexose to an undecaprenyl phosphate (UndP) carrier. However, the KL92 capsule biosynthesis gene cluster in the B8300 genome sequence includes a gene for a novel Itr type, ItrA4, which is predicted to begin synthesis of the K92 CPS by transferring D-Galp 1-phosphate to the UndP lipid carrier. The itrA4 gene was found in a module transcribed in the opposite direction to the majority of the K locus. This module also includes an unknown open reading frame (orf(KL92)), a gtr166 glycosyltransferase gene, and a wzi gene predicted to be involved in the attachment of CPS to the cell surface. Investigation into the origins of orf(KL92)-gtr166-itrA4-wzi(KL92) revealed it might have originated from Acinetobacter junii.

Genes in order:

QPD01053.1, 1-2196 (-): transporter, TC 8.A.3.3.3
QPD01054.1, 2218-2646 (-)
QPD01055.1, 2648-3829 (-): transporter, TC 1.B.18.3.1
QPD01056.1, 3953-5230 (+)
QPD01057.1, 5253-6329 (+)
QPD01058.1, 6346-7254 (+)
QPD01059.1, 7251-8141 (+)
QPD01060.1, 8210-8785 (+)
QPD01061.1, 8794-9690 (+): CAZyme, GT2 + GT2_Glycos_transf_2
QPD01062.1, 9687-10973 (+): transporter, TC 2.A.66.2.1
QPD01063.1, 10984-11883 (+)
QPD01064.1, 11908-13170 (+)
QPD01065.1, 13164-14420 (-)
QPD01066.1, 14432-15268 (-)
QPD01067.1, 15270-15968 (-): transporter, TC 9.B.18.1.2
QPD01068.1, 16182-17630 (+): transporter, TC 1.B.73.1.1
QPD01069.1, 17750-18637 (+)
QPD01070.1, 18653-19918 (+)
QPD01071.1, 19915-21588 (+)
QPD01072.1, 21581-22600 (+)
QPD01073.1, 22741-24582 (+)
QPD01074.1, 24610-25980 (-)